Relations of Homo sapiens THAP5 in Comparative Toxicogenomics Database, through Pathway Commons

THAP5 is affected by (-)-epigallocatechin 3-gallate [PMID 22079256]; aflatoxin B1 [PMID 27153756]; aflatoxin M1 [PMID 30928695]; aristolochic acid A [PMID 33212167]; arsenite(3-) [PMID 23974009]; cadmium atom [PMID 35301059]; cisplatin [PMID 21110952]; cyclosporin A [PMID 27989131]; doxorubicin [PMID 29803840]; folic acid [PMID 21867686]; methyl methanesulfonate [PMID 23649840]; potassium chromate [PMID 22079256]; valproic acid [PMID 29154799].